Organism: Saccharomyces cerevisiae S288C
EC: 3.1.2.1
Location: Cytoplasm
General function: Involved in catalytic activity
Specific function: Presumably involved in regulating the intracellular acetyl-CoA pool for fatty acid and cholesterol synthesis and fatty acid oxidation. It may be involved in overall regulation of acetylation during melatonin synthesis

Pathways
Pyruvate metabolism (PW002447); Pyruvate metabolism (ec00620)

Reactions
Acetyl-CoA + water => Coenzyme A + Acetic acid
Acetic acid + hydron + Coenzyme A <=> Acetyl-CoA + water
Acetyl-CoA + water => Acetic acid + hydron + Coenzyme A

Metabolites
Coenzyme A; Acetic acid; Acetyl-CoA; hydron; water

Gene Ontology
Function: catalytic activity
Process: metabolic process; cellular metabolic process; cofactor metabolic process; coenzyme metabolic process; acetyl-CoA metabolic process

References
PMID 1970569, PMID 1441754, PMID 7813418, PMID 11502169, PMID 14562106, PMID 17761666

Protein: Acetyl-CoA hydrolase (ACH1, YBL015W, UniProt P32316); also called Acetyl-CoA deacylase, Acetyl-CoA acylase